Curated chemical-gene interactions, Comparative Toxicogenomics Database
Organism: Homo sapiens

The compound results in increased activity of protein:
- NR1I2, VDR (PMID 15708356)

Interactions in context:
- DHRS11 protein results in increased reduction of the compound (PMID 30926317)

Compound: 3-oxocholan-24-oic acid (MeSH C046230)
